S-adenosyl-L-methionine biosynthesis in Acacia koa (Koa tree)

Class: Amino-acid biosynthesis

Sub-pathway: S-adenosyl-L-methionine from L-methionine
Step 1 of 1: S-adenosylmethionine synthase, gene KSAMS, UniProt A0A9E8G339, EC 2.5.1.6
  L-methionine + ATP + H2O => S-adenosyl-L-methionine + phosphate + diphosphate [RHEA:21080] PMID:38631157
  Cofactors: Mn(2+), Mg(2+), Co(2+), K(+)
  Regulation: Increased activity in the presence of 25 percent acetonitrile, methanol or dimethylformamide.
  Location: Cytoplasm
  Evidence for the pathway: experimental (PMID:38631157)
